Pathway: tetrahydrofolate biosynthesis
Organism: Enterococcus faecium (Streptococcus faecium)

Class: Cofactor biosynthesis

Sub-pathway: 5,6,7,8-tetrahydrofolate from 7,8-dihydrofolate
Step 1 of 1: Dihydrofolate reductase, gene folA, UniProt P00380, EC 1.5.1.3
  (6S)-5,6,7,8-tetrahydrofolate + NADP(+) = 7,8-dihydrofolate + NADPH + H(+) [RHEA:15009]
  Function: Key enzyme in folate metabolism. Catalyzes an essential reaction for de novo glycine and purine synthesis, and for DNA precursor synthesis (By similarity).
